Reaction pattern (SMIRKS) and its reactant and product patterns
[O:8]=[#6:1]-1-[#6:2]=[#6:3]-[#6:4](=[O:7])-[#6:5]=[#6:6]-1
[#8:7]-[#6:4]1-[#6:3]=[#6:2]-[#6:1](-[#8:8])=[#6:6]-[#6:5]=1

Rule 1,4-Benzoquinone derivative > 1,4-Dihydroxybenzenoid: [O:8]=[#6:1]-1-[#6:2]=[#6:3]-[#6:4](=[O:7])-[#6:5]=[#6:6]-1>>[#8:7]-[#6:4]1-[#6:3]=[#6:2]-[#6:1](-[#8:8])=[#6:6]-[#6:5]=1